Organism: Exiguobacterium artemiae (strain DSM 17290 / CCUG 55495 / CIP 109462 / JCM 13490 / 255-15) (Exiguobacterium sibiricum)

Sub-pathway: XMP from xanthine
Step 1 of 1: Xanthine phosphoribosyltransferase, gene xpt (Exig_0219), UniProt B1YHS1, EC 2.4.2.22
  XMP + diphosphate = xanthine + 5-phospho-alpha-D-ribose 1-diphosphate [RHEA:10800]
  Location: Cytoplasm
  Function: Converts the preformed base xanthine, a product of nucleic acid breakdown, to xanthosine 5'-monophosphate (XMP), so it can be reused for RNA or DNA synthesis.
  Evidence for the pathway: by sequence model

Pathway: XMP biosynthesis via salvage pathway (purine metabolism) in Exiguobacterium artemiae (strain DSM 17290 / CCUG 55495 / CIP 109462 / JCM 13490 / 255-15) (Exiguobacterium sibiricum).
